Met activates FAK through both the Met-Src-FAK pathway (our previous studies) and the Met-FAK pathway (this study)
Direct Interaction of Focal Adhesion Kinase (FAK) with Met Is Required for FAK To Promote Hepatocyte Growth Factor-Induced Cell Invasion . Shu-Yi Chen, et al. Mol Cell Biol. 2006 Jul;26(13):5155-5167. PMC1489146, F9

Met activates FAK through both the Met-Src-FAK pathway (our previous studies) and the Met-FAK pathway (this study). The activated FAK functions as a signaling platform to potentiate HGF-elicited signals, thereby contributing to HGF-stimulated cell motility and cell invasion. Note that the ability of FAK to promote HGF-stimulated invasion relies largely on its direct interaction with Met (see Discussion for details). P, phosphorylation.
